Cadmium
Thalassoma pavo, Comparative Toxicogenomics Database, MeSH D002104

Cadmium results in decreased expression of mRNA:
- HRH1, HRH2, HRH3 (PMID 16263506)
